Candidate Homo sapiens genes, from OCR of the figure and alias matching: VIT, NAMPT, SIRT1

Caption: Biosynthesis pathways of acetyl-CoA and NAD cofactors, and their involvement in chromatin-related processes. Acetyl-CoA is produced via two pathways to metabolize pyruvate, involving the key catalytic action of ACL or AceCS1. Acetyl-CoA is an essential metabolite required for the activity of HATs involved in creating an active chromatin conformation via the acetylation of histones. NAD is produced via the NAD salvage pathway. It is an essential cofactor for the PARP and SIRT enzymes, among other proteins. A link exists between the two pathways, as indicated by the dashed lines, by virtue that the NAD-using enzyme, SIRT1, activates the AceCS1 enzyme via protein deacetylation, which, in turn, produces the metabolite acetyl-CoA.
Paper: Metabolic Signaling to Chromatin. Shelley L. Berger, et al. Cold Spring Harb Perspect Biol. 2016 Nov;8(11):a019463. PMC5088527, F2
Pathway figure: Biosynthesis pathways of acetyl-CoA and NAD cofactors, and their involvement in chromatin-related processes
